Regulated operon: senS
Species: Bacillus subtilis 168
Database: DBTBS 4.1

Genes
Genes Synonyms Direction Genome position Function COG ID
senS
+ 959290..959508

 

Operon evidence: Terminator probe plasmid; upstream and downstream gene are on the opposite strand
Reference: Genbank M34826, Wang LF & Doi RG (1990)
Comments: Reporter gene fusions showed that the stemloop in front of senS can function as a antiterminator structure.

Promoters

Binding factor Regulation Location Absolute position Binding seq.(cis-element) Experimental evidence
AbrB Negative ND ND ND McCready P, et al. (1993): DB RG
SenS Positive ND ND ND Wang LF, et al. (1990): RO HB DB HM
McCready P, et al. (1993): RG OV

Terminator

Terminator sequence Absolute position Position from stop codon Free energy [kcal/mol] Downstream of
GAACACCGAAGGCTCTTATCGTTTAGATAAGGGCCTTTTTTGTATGAAAA
          >>>>>>>>>>     <<<<<<<<<<
959257..959281
-251..-227
-17.6
senS
AAAAACCCGCTGACTACAACGGGTTTTTGCATTTCTCC
     >>>>>>>    <<<<<<<
959501..959518
-7..10
-7.2
senS
